Relations of Homo sapiens GVINP2 in Comparative Toxicogenomics Database, through Pathway Commons

GVINP2 is affected by S-(1,2-dichlorovinyl)-L-cysteine [PMID 35811015].